Pentose and glucuronate interconversion in Klebsiella variicola (strain 342) (Klebsiella pneumoniae)

Class: Carbohydrate metabolism

Member: Altronate oxidoreductase, gene uxaB (KPK_2739), UniProt B5XQU5, EC 1.1.1.58
  D-altronate + NAD(+) = keto-D-tagaturonate + NADH + H(+) [RHEA:17813]
  Evidence for the pathway: by sequence model
Member: Uronate isomerase, gene uxaC (KPK_0591), UniProt B5XTW7, EC 5.3.1.12
  D-glucuronate = D-fructuronate [RHEA:13049]
  aldehydo-D-galacturonate = keto-D-tagaturonate [RHEA:27702]
  Evidence for the pathway: by sequence model
